SMAD5 (SMAD family member 5)
Homo sapiens, PhosphoSitePlus regulatory sites

Protein type: DNA-binding; Transcription, coactivator/corepressor
UniProt: Q99717

Modified sites with a known effect (1):
- S465 phosphorylation: LNPISSVs_______ | process: cell growth, inhibited; transcription, induced | PMID 35573984
